Target: CALCR+RAMP2
Organism: Homo sapiens
Identifier: complex of O60895_P30988

Regulation collected from pathway and interaction resources:
1. ADM (Pro-adrenomedullin) acts on CALCR+RAMP2 [CellChatDB, ICELLNET; PMID 33462236, 12565884, 15692146]
2. CALCA (Calcitonin) acts on CALCR+RAMP2 [CellChatDB; PMID 18599553, 30741933]
3. CALCA (Calcitonin gene-related peptide 1) acts on CALCR+RAMP2 [CellChatDB; PMID 18599553, 30741933]
4. CALCB (Calcitonin gene-related peptide 2) acts on CALCR+RAMP2 [CellChatDB; PMID 18599553, 30741933]
5. IAPP (Islet amyloid polypeptide) acts on CALCR+RAMP2 [CellChatDB, CellPhoneDB; PMID 28149534]

Intercellular roles and location: cell surface, plasma membrane, receptor, transmembrane